Curated chemical-gene interactions, Comparative Toxicogenomics Database
Organism: Homo sapiens

The compound results in decreased expression of mRNA:
- FAIM2, GRM4, LCK, PAX7, PLEKHF1, SOCS3, TIMP3, TNFSF10 (PMID 23373633)

The compound results in increased expression of mRNA:
- ANXA1, CARD6, TP63 (PMID 23373633)

Compound: 1,1-bis(4-hydroxyphenyl)-2-phenylbut-1-ene (MeSH C052383)
